Pathway: UMP biosynthesis via salvage pathway
Organism: Dictyoglomus turgidum (strain DSM 6724 / Z-1310)

Class: Pyrimidine metabolism

Sub-pathway: UMP from uracil
Step 1 of 1: Uracil phosphoribosyltransferase, gene upp (Dtur_0811), UniProt B8E009, EC 2.4.2.9
  UMP + diphosphate = 5-phospho-alpha-D-ribose 1-diphosphate + uracil [RHEA:13017]
  Cofactors: Mg(2+)
  Regulation: Allosterically activated by GTP.
  Function: Catalyzes the conversion of uracil and 5-phospho-alpha-D-ribose 1-diphosphate (PRPP) to UMP and diphosphate.
  Evidence for the pathway: by sequence model
